Entpd3 (MGI:MGI:1321386)
Organism: Mus musculus
Type: Gene Ontology causal activity model

Annotated activities:
- Entpd3 acts causally upstream of or within nucleoside triphosphate catabolic process [PMID 15130768]
- Entpd3 acts causally upstream of or within nucleoside diphosphate catabolic process [PMID 15130768]
- Entpd3 has not 5'-nucleotidase activity [PMID 15130768]
- Entpd3 has nucleoside diphosphate phosphatase activity [PMID 15130768]
- Entpd3 has ribonucleoside triphosphate phosphatase activity [PMID 15130768]
Other statements:
- Entpd3 (located in plasma membrane) [PMID 15130768]